transmembrane 4 L6 family member 1
KEGG ortholog K24918
Symbol: TM4SF1

Functional classification
  KEGG Orthology (KO) > Not Included in Pathway or Brite > Unclassified: signaling and cellular processes > Signaling proteins

Genes in model organisms
  Homo sapiens (human): TM4SF1
  Mus musculus (house mouse): Tm4sf1
  Rattus norvegicus (rat): Tm4sf1
  Danio rerio (zebrafish): unm_sa42458, tm4sf1

Cross-references
  TC: 8.A.75.1

References
  Marken JS et al. Cloning and expression of the tumor-associated antigen L6. Proc Natl Acad Sci U S A 89:3503-7 (1992) PMID:1565644
